Caption: Localization of EPS biosynthesis genes in the metabolic pathway of marine bacteria. Schematic overview showing how key EPS biosynthesis genes are integrated into central carbon metabolism, including glycolysis, the pentose phosphate pathway, and the TCA cycle. Red gene names indicate functionally identified EPS biosynthesis genes with inferred metabolic locations; underlined black genes are also related to EPS biosynthesis, but their precise pathway location is unknown. Main routes for EPS export (synthase-dependent, ABC transporter, and Wzx/Wzy-dependent) are illustrated at the membrane. Abbreviations: ATP: adenosine triphosphate; ADP: adenosine diphosphate; NAD(H): nicotinamide adenine dinucleotide (reduced form); FAD(H₂): flavin adenine dinucleotide (reduced form); GDP: guanosine diphosphate; UDP: uridine diphosphate; TDP: thymidine diphosphate; Man-1-P: mannose-1-phosphate; Glc-1-P: glucose-1-phosphate; GTs: glycosyltransferases; OPX: outer membrane polysaccharide export protein; TCA: tricarboxylic acid cycle
Paper: High-throughput and genome-guided optimization of exopolysaccharide production in marine bacteria for sustainable biotechnology. Yajun Wei, et al. Appl Environ Microbiol. 2025 Nov;91(11). PMC12628687, F1
Pathway figure: Localization of EPS biosynthesis genes in the metabolic pathway of marine bacteria
